Ornithine
Organism: Mus musculus

Receptors in cell-cell communication lists:
Gprc6a (G protein-coupled receptor family C group 6 member A): listed by MEBOCOST; metabolite receptor
Slc7a1 (High affinity cationic amino acid transporter 1): listed by MEBOCOST; metabolite transporter
Slc7a2 (Cationic amino acid transporter 2): listed by MEBOCOST; metabolite transporter
Slc7a3 (Cationic amino acid transporter 3): listed by MEBOCOST; metabolite transporter